Candidate Homo sapiens genes, from OCR of the figure and alias matching: HIF1A, CAV1, STAT3, SHH

Caption: The stroma phenotype of catabolic tumor. (A) Reactive oxygen species (ROS) production by rapidly proliferating cancer cells causes oxidative stress in surrounding stromal cells, causing changes such as cancer-associated fibroblast (CAF) transformation, activation of hypoxia-inducible factor 1 (HIF1), nuclear factor-kappa B (NF-kB), transforming growth factor (TGF), or c-Jun N- terminal kinase (JNK)/activator protein 1 (AP1) signaling pathways, a switch to aerobic glycolysis and mitochondrial dysfunction, autophagy and senescence, and cytokine release: the catabolic tumor stroma phenotype. (B) Increased glycolysis and autophagy result in increased synthesis of energy-rich metabolites, such as lactate, which are produced by stromal cells and taken up by cancer cells, where they drive mitochondrial metabolism and adenosine triphosphate (ATP) production. Chemotherapy promotes the antioxidant response, immunological response, and stemness in cancer cells by inducing the catabolic tumor stroma phenotype. (C) Chemotherapy-induced DNA damage activates the HIF1, NF-kB, TGF, signal transducer and activator of transcription 3 (STAT3), and JNK/AP1 signaling pathways in stromal cells, promoting CAF differentiation, a switch to aerobic glycolysis and mitochondrial dysfunction, autophagy and senescence, the release of inflammatory cytokines, and the inhibition of interferon-mediated signaling. (D) When cancer cells encounter these catabolic fibroblasts, they respond to chemotherapy by activating antioxidant and immune response signals, as well as stemness. The red color up arrow symbol (↑) represents up-regulation, while the down arrow symbol (↓) represents down-regulation
Paper: Age-related and postmenopausal breast cancer progression and treatment management: The significance of pro-inflammatory cytokines and CXC chemokines. Amin Ullah, et al. Genes Dis. 2025 Sep;12(5). PMC12205809, F5
Pathway figure: Stroma phenotype of catabolic tumor
